Text mining of the figure suggests these Homo sapiens genes: CAV1, PIK3CA, PIK3CG, PIK3R3, PIK3R4, PIK3CB, PIK3CD, PIK3R5, PIK3R6, ENO2, ENO3, ENO1, ENO4, AKT2, AKT3, AKT1

Caption: Scheme of the proposed mechanism by which SFI increases eNOS activity. Administration of SFI results in an increase in the gene and protein expression of eNOS and promotes the eNOS phosphorylation at Ser1177 but inhibits the eNOS phosphorylation at Thr 495 and decreases the Cav-1 content, ultimately resulting in enhanced NO production. This effect was antagonized by the PI3K/Akt signaling pathway inhibitor LY294002. The inhibitor used and its location of action is also indicated.
Paper: Shenfu Injection Promotes Vasodilation by Enhancing eNOS Activity Through the PI3K/Akt Signaling Pathway In Vitro . Jinqiang Zhu, et al. Front Pharmacol. 2020;11:121. PMC7054240, Figure 7
Pathway figure: Scheme of the proposed mechanism by which SFI increases eNOS activity
